Organism: Homo sapiens

## Subunits
Caprin-1 (CAPRIN1, UniProt Q14444). May regulate the transport and translation of mRNAs of proteins involved in synaptic plasticity in neurons and cell proliferation and migration in multiple cell types.
Polyribonucleotide 5'-hydroxyl-kinase Clp1 (CLP1, UniProt Q92989), EC 2.7.1.78. Polynucleotide kinase that can phosphorylate the 5'-hydroxyl groups of double-stranded RNA (dsRNA), single-stranded RNA (ssRNA), double-stranded DNA (dsDNA) and double-stranded DNA:RNA hybrids. dsRNA is phosphorylated more efficiently than dsDNA, and the RNA component of a DNA:RNA hybrid is phosphorylated more efficiently than the DNA component. Plays a key role in both tRNA splicing and mRNA 3'-end formation. Component of the tRNA splicing endonuclease complex: phosphorylates the 5'-terminus of the tRNA 3'-exon during tRNA splicing; this phosphorylation event is a prerequisite for the subsequent ligation of the two exon halves and the production of a mature tRNA (PubMed:24766809, PubMed:24766810). Its role in tRNA splicing and maturation is required for cerebellar development (PubMed:24766809, PubMed:24766810). Component of the pre-mRNA cleavage complex II (CF-II), which seems to be required for mRNA 3'-end formation. Also phosphorylates the 5'-terminus of exogenously introduced short interfering RNAs (siRNAs), which is a necessary prerequisite for their incorporation into the RNA-induced silencing complex (RISC). However, endogenous siRNAs and microRNAs (miRNAs) that are produced by the cleavage of dsRNA precursors by DICER1 already contain a 5'-phosphate group, so this protein may be dispensible for normal RNA-mediated gene silencing.
Cleavage and polyadenylation specificity factor subunit 3 (CPSF3, UniProt Q9UKF6), EC 3.1.27.-. Component of the cleavage and polyadenylation specificity factor (CPSF) complex that play a key role in pre-mRNA 3'-end formation, recognizing the AAUAAA signal sequence and interacting with poly(A) polymerase and other factors to bring about cleavage and poly(A) addition. Has endonuclease activity, and functions as mRNA 3'-end-processing endonuclease. Also involved in the histone 3'-end pre-mRNA processing. U7 snRNP-dependent protein that induces both the 3'-endoribonucleolytic cleavage of histone pre-mRNAs and acts as a 5' to 3' exonuclease for degrading the subsequent downstream cleavage product (DCP) of mature histone mRNAs. Cleavage occurs after the 5'-ACCCA-3' sequence in the histone pre-mRNA leaving a 3'hydroxyl group on the upstream fragment containing the stem loop (SL) and 5' phosphate on the downstream cleavage product (DCP) starting with CU nucleotides. The U7-dependent 5' to 3' exonuclease activity is processive and degrades the DCP RNA substrate even after complete removal of the U7-binding site. Binds to the downstream cleavage product (DCP) of histone pre-mRNAs and the cleaved DCP RNA substrate in a U7 snRNP dependent manner.
Cleavage and polyadenylation specificity factor subunit 6 (CPSF6, UniProt Q16630). Component of the cleavage factor Im complex (CFIm) that plays a key role in pre-mRNA 3'-processing. Involved in association with NUDT21/CPSF5 in pre-MRNA 3'-end poly(A) site cleavage and poly(A) addition. CPSF6 binds to cleavage and polyadenylation RNA substrates and promotes RNA looping.
Cleavage and polyadenylation specificity factor subunit 7 (CPSF7, UniProt Q8N684). Component of the cleavage factor Im complex (CFIm) that plays a key role in pre-mRNA 3'-processing. Binds to cleavage and polyadenylation RNA substrates.
Putative pre-mRNA-splicing factor ATP-dependent RNA helicase DHX16 (DHX16, UniProt O60231), EC 3.6.4.13. Probable ATP-binding RNA helicase involved in pre-mRNA splicing.
TFIIH basal transcription factor complex helicase XPB subunit (ERCC3, UniProt P19447), EC 3.6.4.12. ATP-dependent 3'-5' DNA helicase, component of the core-TFIIH basal transcription factor, involved in nucleotide excision repair (NER) of DNA and, when complexed to CAK, in RNA transcription by RNA polymerase II. Acts by opening DNA either around the RNA transcription start site or the DNA damage.
General transcription factor IIH subunit 4 (GTF2H4, UniProt Q92759). Component of the core-TFIIH basal transcription factor involved in nucleotide excision repair (NER) of DNA and, when complexed to CAK, in RNA transcription by RNA polymerase II.
Double-strand break repair protein MRE11A (MRE11A, UniProt P49959). Component of the MRN complex, which plays a central role in double-strand break (DSB) repair, DNA recombination, maintenance of telomere integrity and meiosis. The complex possesses single-strand endonuclease activity and double-strand- specific 3'-5' exonuclease activity, which are provided by MRE11A. RAD50 may be required to bind DNA ends and hold them in close proximity. This could facilitate searches for short or long regions of sequence homology in the recombining DNA templates, and may also stimulate the activity of DNA ligases and/or restrict the nuclease activity of MRE11A to prevent nucleolytic degradation past a given point. The complex may also be required for DNA damage signaling via activation of the ATM kinase. In telomeres the MRN complex may modulate t-loop formation
Cleavage and polyadenylation specificity factor subunit 5 (NUDT21, UniProt O43809). Component of the cleavage factor Im (CFIm) complex that plays a key role in pre-mRNA 3'-processing. Involved in association with CPSF6 or CPSF7 in pre-MRNA 3'-end poly(A) site cleavage and poly(A) addition. NUDT21/CPSF5 binds to cleavage and polyadenylation RNA substrates. The homodimer mediates simultaneous sequence-specific recognition of two 5'-UGUA-3' elements within the pre-mRNA. Binds to, but does not hydrolyze mono- and di-adenosine nucleotides. May have a role in mRNA export.
Pre-mRNA cleavage complex 2 protein Pcf11 (PCF11, UniProt O94913). Component of pre-mRNA cleavage complex II.
Polypyrimidine tract-binding protein 1 (PTBP1, UniProt P26599). Plays a role in pre-mRNA splicing and in the regulation of alternative splicing events. Activates exon skipping of its own pre-mRNA during muscle cell differentiation. Binds to the polypyrimidine tract of introns. May promote RNA looping when bound to two separate polypyrimidine tracts in the same pre-mRNA. May promote the binding of U2 snRNP to pre-mRNA. Cooperates with RAVER1 to modulate switching between mutually exclusive exons during maturation of the TPM1 pre-mRNA. Represses the splicing of MAPT/Tau exon 10.
Splicing factor, proline- and glutamine-rich (SFPQ, UniProt P23246). DNA- and RNA binding protein, involved in several nuclear processes. Essential pre-mRNA splicing factor required early in spliceosome formation and for splicing catalytic step II, probably as an heteromer with NONO. Binds to pre-mRNA in spliceosome C complex, and specifically binds to intronic polypyrimidine tracts. Interacts with U5 snRNA, probably by binding to a purine-rich sequence located on the 3' side of U5 snRNA stem 1b. May be involved in a pre-mRNA coupled splicing and polyadenylation process as component of a snRNP-free complex with SNRPA/U1A. The SFPQ-NONO heteromer associated with MATR3 may play a role in nuclear retention of defective RNAs. SFPQ may be involved in homologous DNA pairing; in vitro, promotes the invasion of ssDNA between a duplex DNA and produces a D-loop formation. The SFPQ-NONO heteromer may be involved in DNA unwinding by modulating the function of topoisomerase I/TOP1; in vitro, stimulates dissociation of TOP1 from DNA after cleavage and enhances its jumping between separate DNA helices. The SFPQ-NONO heteromer may be involved in DNA nonhomologous end joining (NHEJ) required for double-strand break repair and V(D)J recombination and may stabilize paired DNA ends; in vitro, the complex strongly stimulates DNA end joining, binds directly to the DNA substrates and cooperates with the Ku70/G22P1-Ku80/XRCC5 (Ku) dimer to establish a functional preligation complex. SFPQ is involved in transcriptional regulation. Transcriptional repression is probably mediated by an interaction of SFPQ with SIN3A and subsequent recruitment of histone deacetylases (HDACs). The SFPQ-NONO/SF-1 complex binds to the CYP17 promoter and regulates basal and cAMP- dependent transcriptional avtivity. SFPQ isoform Long binds to the DNA binding domains (DBD) of nuclear hormone receptors, like RXRA and probably THRA, and acts as transcriptional corepressor in absence of hormone ligands. Binds the DNA sequence 5'-CTGAGTC-3' in the insulin-like growth factor response element (IGFRE) and inhibits IGF-I-stimulated transcriptional activity
Tight junction protein ZO-1 (TJP1, UniProt Q07157). The N-terminal may be involved in transducing a signal required for tight junction assembly, while the C-terminal may have specific properties of tight junctions. The alpha domain might be involved in stabilizing junctions. Plays a role in the regulation of cell migration by targeting CDC42BPB to the leading edge of migrating cells.
Splicing factor U2AF 35 kDa subunit (U2AF1, UniProt Q01081). Plays a critical role in both constitutive and enhancer-dependent splicing by mediating protein-protein interactions and protein-RNA interactions required for accurate 3'-splice site selection. Recruits U2 snRNP to the branch point. Directly mediates interactions between U2AF2 and proteins bound to the enhancers and thus may function as a bridge between U2AF2 and the enhancer complex to recruit it to the adjacent intron.
Splicing factor U2AF 65 kDa subunit (U2AF2, UniProt P26368). Necessary for the splicing of pre-mRNA. By recruiting PRPF19 and the PRP19C/Prp19 complex/NTC/Nineteen complex to the RNA polymerase II C-terminal domain (CTD), and thereby pre-mRNA, may couple transcription to splicing (PubMed:21536736). Induces cardiac troponin-T (TNNT2) pre-mRNA exon inclusion in muscle. Regulates the TNNT2 exon 5 inclusion through competition with MBNL1. Binds preferentially to a single-stranded structure within the polypyrimidine tract of TNNT2 intron 4 during spliceosome assembly. Required for the export of mRNA out of the nucleus, even if the mRNA is encoded by an intron-less gene. Represses the splicing of MAPT/Tau exon 10.

Enzyme or complex: CF IIAm complex (Cleavage factor IIAm complex)